fenoverine
Homo sapiens, Comparative Toxicogenomics Database, MeSH C048314

Fenoverine results in decreased activity of protein:
- KCNH2 (PMID 28551711)
